Text mining of the figure suggests these Homo sapiens genes: RHOA, HSF1, MDM2, HDAC6

Caption: ECM stiffness induces HDAC6/ Hsp90-dependent stabilisation of mutant p53 with a molecular mechanism involving mevalonate pathway-dependent Rho-A geranylgeranylation. Mutant p53 in turn sustains mevalonate pathway activity providing a forward loop, which facilitates its protein stabilisation. In addition to that, in hypoxic microenvironment, mutant p53 promotes expression of ECM components, which then can trigger stabilisation of mutant p53.
Paper: Context is everything: extrinsic signalling and gain-of-function p53 mutants. Ivano Amelio, et al. Cell Death Discov. 2020;6:16. PMC7090043, F2
Pathway figure: Context is everything: extrinsic signalling and gain-of-function p53 mutants
